MNXR134485: reaction in the MetaNetX namespace

Reaction: ergothioneine (thione form) = sulfur + hercynine
Mass and charge balanced.
Compounds:
- ergothioneine (thione form) (MNXM1092957; chebi:82707), C9H15N3O2S, charge 0, SMILES C[N+](C)(C)[C@@H](CC1=CNC(=S)N1)C(=O)[O-]
- sulfur (MNXM1107418; chebi:26833), S, charge 0, SMILES S
- hercynine (MNXM2541; chebi:15781), C9H15N3O2, charge 0, SMILES C[N+](C)(C)[C@@H](CC1=CNC=N1)C(=O)[O-]

The same reaction in each source database:
- ModelSEED rxn03332: H+ + S + Hercynine = Ergothioneine
